BCR-ABL1 fusion
KEGG variant 25v1, Homo sapiens
Type: 
Gene: ABL1  ABL proto-oncogene 1, non-receptor tyrosine kinase

[Variations]
  translocation t(9;22)(q34;q11); COSF: 1756 1758 1783
  TKI-resistant mutations T315I E255V E255K Y253H F311L M351T; OmimVar: 189980

[Networks]
  ERK signaling (cancer) (nt06210)
  PI3K signaling (cancer) (nt06214)
  JAK-STAT signaling (cancer) (nt06219)
  Chronic myeloid leukemia (nt06276)

[Diseases]
  Chronic myeloid leukemia (H00004)

[Drugs that target it]
  Asciminib (DG03004): D11403 D11404<JP/US>
  Bafetinib: D10202
  Bosutinib (DG00718): D09728<JP/US>
  Dasatinib (DG00714): D03658<JP> D06414<JP/US> D12609
  Imatinib (DG00710): D01441<JP/US> D08066
  Nilotinib (DG00716): D06413<JP/US> D08953<US> D12444 D12854 D13008<US>
  Olverembatinib: D12175
  Ponatinib (DG00722): D09950 D09951<JP/US>
  Rebastinib (DG01368): D10334 D10399
  Tozasertib (DG01365): D08279 D08344
  Vodobatinib: D11786

[References]
  Ren R. Mechanisms of BCR-ABL in the pathogenesis of chronic myelogenous leukaemia. Nat Rev Cancer 5:172-83 (2005) doi:10.1038/nrc1567
  Faderl S et al. The biology of chronic myeloid leukemia. N Engl J Med 341:164-72 (1999) doi:10.1056/NEJM199907153410306
  Salesse S and Verfaillie CM. BCR/ABL: from molecular mechanisms of leukemia induction to treatment of chronic myelogenous leukemia. Oncogene 21:8547-59 (2002) doi:10.1038/sj.onc.1206082
  O'Hare T et al. Bcr-Abl kinase domain mutations, drug resistance, and the road to a cure for chronic myeloid leukemia. Blood 110:2242-9 (2007) doi:10.1182/blood-2007-03-066936
